# Delta(24)-sterol reductase (DHCR24, UniProt Q15392)

Organism: Homo sapiens
Cofactors: FAD
EC: 1.3.1.72

## Reactions catalysed
Lanosterol + NADPH <=> 24,25-Dihydrolanosterol + NADP
4,4-Dimethyl-5a-cholesta-8,24-dien-3-b-ol + NADPH => 4,4-Dimethyl-5a-cholesta-8-en-3b-ol + NADP
Zymosterol intermediate 2 + NADPH => 5a-Cholest-8-en-3b-ol + NADP
5a-Cholesta-7,24-dien-3b-ol + NADPH <=> Lathosterol + NADP
7-Dehydrodesmosterol + NADPH <=> 7-Dehydrocholesterol + NADP
Desmosterol + NADPH <=> Cholesterol + NADP
Desmosterol + NADP => Cholesterol + Hydrogen Ion + NADPH
NADPH + Hydrogen Ion + Lanosterol => NADP + 24,25-Dihydrolanosterol

## Function
Catalyzes the reduction of the delta-24 double bond of sterol intermediates. Protects cells from oxidative stress by reducing caspase 3 activity during apoptosis induced by oxidative stress. Also protects against amyloid-beta peptide-induced apoptosis.